Explore the Role of the rs1801133-PPARG Pathway in the H-type Hypertension
Explore the Role of the rs1801133-PPARG Pathway in the H-type Hypertension. Xiuwen Liang, et al. PPAR Res. 2022;2022:2054876. PMC8958104, F1

MTHFR-C677T-PPARG signaling pathway for H-type hypertension.
